COL5A2
Organism: Homo sapiens
Identifier: P05997
Protein name: Collagen alpha-2(V) chain

Regulation collected from pathway and interaction resources:
1. BMP1 (Bone morphogenetic protein 1) activates COL5A2 [HPRD, HPRD-phos, SIGNOR; PMID 11741999]
2. DDR1 (Epithelial discoidin domain-containing receptor 1) acts on COL5A2 [HPRD, PhosphoPoint; PMID 9659900]
3. AR (Androgen receptor) regulates transcription of COL5A2 [HTRIdb; PMID 20610535]
4. ESR1 (Estrogen receptor) regulates transcription of COL5A2 [HTRIdb; PMID 18414489]
5. GLI2 (Transcription activator GLI2) induces transcription of COL5A2 [ARACNe-GTEx, TFactS, DoRothEA confidence A; PMID 14691458]
6. PGR (Progesterone receptor) induces transcription of COL5A2 [HTRI, HTRIdb, DoRothEA confidence D; PMID 20034404]
7. SMAD7 (SMAD family member 7) represses transcription of COL5A2 [TFactS; PMID 11279127]
8. hsa-miR-1286 targets the mRNA of COL5A2 [miRTarBase; PMID 34766472]
9. hsa-miR-29a-3p targets the mRNA of COL5A2 [miRTarBase; PMID 22745231]
10. hsa-miR-29b targets the mRNA of COL5A2 [miRTarBase; PMID 22745231]
11. hsa-miR-29c targets the mRNA of COL5A2 [miRTarBase; PMID 22745231]
12. hsa-miR-767-5p targets the mRNA of COL5A2 [miRTarBase; PMID 22745231]
13. Cleavage at Glu1253 by BMP1 [HPRD; PMID 11741999]

Intercellular roles and location: ecm, extracellular, intracellular, secreted